Pathway figure: Hypothetical pathway of azadirachtin biosynthesis in A
Paper: Multi-tissue transcriptome analysis using hybrid-sequencing reveals potential genes and biological pathways associated with azadirachtin A biosynthesis in neem (azadirachta indica). Huiyan Wang, et al. BMC Genomics. 2020;21:749. PMC7592523, F1

Caption: Hypothetical pathway of azadirachtin biosynthesis in A. indica. Isopentenyl-diphosphate δ-isomerase (IDI); Geranyl diphosphate synthase (GPPS); Farnesyl diphosphate synthase (FDS); Squalene epoxidase (SQLE); 2,3-oxidosqualene cyclase (OSC); G3P: 3-phosphoglyceraldehyde; MVA: mevalonate; MEP: methylerythritol phosphate; IPP: isopentenyl pyrophosphate; DMAPP: γ-dimethylallyl pyrophosphate; GPP: geranyl pyrophosphate; FPP: farnesyl pyrophosphate. The pathway of 2,3-oxidosqualene biosynthesis is connected by solid lines and arrows. The putative biosynthetic pathway of azadirachtin A is connected by dashed lines and arrows. Isomers are numbered in red and detailed structures are shown in the figure
